beta-1,4-N-acetylgalactosaminyltransferase 4
KEGG ortholog K09657
Symbol: B4GALNT4
EC: 2.4.1.244

## Reactions catalysed
- UDP-N-acetyl-D-galactosamine + G00388 <=> UDP + G05309 (R07610)
- UDP-N-acetyl-D-galactosamine + G05309 <=> UDP + G00704 (R07611)

## Pathways
- Various types of N-glycan biosynthesis (map00513)
- Metabolic pathways (map01100)

## Functional classification
- KEGG Orthology (KO) > Brite Hierarchies > Protein families: metabolism > Glycosyltransferases
- Enzymes > 2. Transferases > 2.4  Glycosyltransferases > 2.4.1  Hexosyltransferases > 2.4.1.244  N-acetyl-beta-glucosaminyl-glycoprotein 4-beta-N-acetylgalactosaminyltransferase
- Glycosyltransferases > Glycan extension > Wide specificity
- Glycosyltransferase reactions [br08203.html] > N-Acetylgalactosaminyltransferase reactions

## Genes in model organisms
- Homo sapiens (human): B4GALNT4
- Mus musculus (house mouse): B4galnt4
- Rattus norvegicus (rat): B4galnt4
- Danio rerio (zebrafish): b4galnt4b, b4galnt4a

## Cross-references
- CAZy: GT7

## References
- Gotoh M et al. Molecular cloning and characterization of beta1,4-N-acetylgalactosaminyltransferases IV synthesizing N,N'-diacetyllactosediamine. FEBS Lett 562:134-40 (2004) doi:10.1016/S0014-5793(04)00219-4
